Organism: Shewanella loihica (strain ATCC BAA-1088 / PV-4)

Sub-pathway: (S)-dihydroorotate from bicarbonate
Step 3 of 3: Dihydroorotase, gene pyrC (Shew_0728), UniProt A3QAV2, EC 3.5.2.3
  (S)-dihydroorotate + H2O = N-carbamoyl-L-aspartate + H(+) [RHEA:24296]
  Cofactors: Zn(2+)
  Function: Catalyzes the reversible cyclization of carbamoyl aspartate to dihydroorotate.
  Evidence for the pathway: by sequence model

Sub-pathway: orotate from (S)-dihydroorotate (quinone route)
Step 1 of 1: Dihydroorotate dehydrogenase (quinone), gene pyrD (Shew_1810), UniProt A3QDX8, EC 1.3.5.2
  (S)-dihydroorotate + a quinone = orotate + a quinol [RHEA:30187]
  Cofactors: FMN
  Location: Cell membrane; Peripheral membrane protein
  Evidence for the pathway: by sequence model

Pathway: UMP biosynthesis via de novo pathway (pyrimidine metabolism) in Shewanella loihica (strain ATCC BAA-1088 / PV-4).
